4-oxo-L-proline (Homo sapiens): relations recorded in HumanCyc
The pairs below are inferred automatically from reactions and complexes. Any citations are for those, not for the pair itself.

4-oxo-L-proline is produced from cis-4-hydroxy-L-proline zwitterion.